Relations of Homo sapiens PUSL1 in Comparative Toxicogenomics Database, through Pathway Commons

PUSL1 is affected by FR900359 [PMID 37730182]; Lactic Acid [PMID 30851411]; aristolochic acid A [PMID 33212167]; copper(II) sulfate [PMID 19549813]; cyclosporin A [PMID 27989131]; phenobarbital [PMID 19159669]; rotenone [PMID 29955902]; silicon dioxide [PMID 25895662]; sodium arsenite [PMID 34032870]; sunitinib [PMID 31533062]; valproic acid [PMID 29154799].